Organism: Homo sapiens

Complexes listed under this subunit:
- [this subunit] x3 [PDB; PDB:8blp, PDB:8xdf]

Subunit: SLC14A1